Type: synthetic organic

Targets:
1. phosphodiesterase 7A [PDE7A] (inhibitor, inhibition, selective; pIC50 6.7-6.8; human; PMID 15371556, 20228279)
2. phosphodiesterase 7B [PDE7B] (inhibitor, inhibition; pIC50 4.9; human; PMID 20228279)

Ligand: BRL50481